Reaction: 3-Decanoyl-[acyl-carrier protein] + H2O = (R)-3-hydroxydecanoyl-ACP
Not balanced or not checked.
Compounds:
- 3-Decanoyl-[acyl-carrier protein] (MNXM5086; chebi:1480), C10H17OS*, charge 0, SMILES [*]SC(=O)C/C=C\CCCCCC
- H2O (WATER; mnx:WATER), H2O, charge 0, SMILES [H]O[H]
- (R)-3-hydroxydecanoyl-ACP (MNXM728728; chebi:137447), C10H19O2S*, charge 0, SMILES [*]SC(=O)C[C@H](O)CCCCCCC

The same reaction in each source database:
- KEGG: (3R)-3-Hydroxydecanoyl-[acyl-carrier protein] <=> cis-Dec-3-enoyl-[acp] + H2O

Names: (3R)-3-hydroxydecanoyl-[acyl-carrier protein] hydro-lyase

Source identifiers: KEGG R04416
MetaNetX MNXR148719
